Organism: Citrobacter koseri ATCC BAA-895
Source: RegPrecise 3
Regulator type: Transcription factor
Regulation mode: repressor
Size: 9 genes in 3 operons
Method: comparative genomics reconstruction; positions are relative to the first gene's start codon

Regulated operons:
- nrdA-nrdB-yfaE. Sites: ACTCACCATATAGCGT at -127 (score 3.7); CCCCTATATATAGTAT at -95 (score 5.8). Genes: nrdA (CKO_00541): Ribonucleotide reductase of class Ia (aerobic), alpha subunit (EC 1.17.4.1); nrdB (CKO_00540): Ribonucleotide reductase of class Ia (aerobic), beta subunit (EC 1.17.4.1); yfaE (CKO_00539): ferredoxin.
- nrdH-nrdI-nrdE-nrdF. Sites: TTCCCATATCTTGTGT at -106 (score 4.6); CATCTACATCTAGTAT at -75 (score 5.3). Genes: nrdH (CKO_04022): Glutaredoxin-like protein NrdH, required for reduction of Ribonucleotide reductase class Ib; nrdI (CKO_04023): Ribonucleotide reductase stimulatory protein NrdI; nrdE (CKO_04024): Ribonucleotide reductase of class Ib (aerobic), alpha subunit (EC 1.17.4.1); nrdF (CKO_04025): Ribonucleotide reductase of class Ib (aerobic), beta subunit (EC 1.17.4.1).
- nrdD-nrdG. Sites: TCACTACATATAGAAC at -225 (score 4.7); ACCCAATATGTTGTAT at -194 (score 5). Genes: nrdD (CKO_03580): Ribonucleotide reductase of class III (anaerobic), large subunit (EC 1.17.4.2); nrdG (CKO_03582): Ribonucleotide reductase of class III (anaerobic), activating protein (EC 1.97.1.4).

Regulon: NrdR regulon
Biological process: Ribonucleotide reductases
Effector: Deoxyribonucleotides
Regulator family: NrdR
Regulator locus tag: CKO_02748
Regulog: NrdR - Enterobacteriales
